Curated chemical-gene interactions, Comparative Toxicogenomics Database
Organism: organism not stated

Interactions in context:
- the compound binds to and results in increased activity of OPRM1 protein (PMID 2557556, 3015659, 6131355)

Compound: morphiceptin (MeSH C028889)
